IHF regulon
Pseudomonas aeruginosa PAO1, CollecTF

Regulator gene: Q51472, integration host factor subunit alpha

Activated targets (1):
- algD (PA3540), GDP-mannose 6-dehydrogenase AlgD: site CATCAAGTTGGTA at NC_002516.2:3962357-3962369, CAT reporter gene assays, Copper-phenanthroline footprinting, EMSA, Site directed mutagenesis, Visual sequence inspection, PMID 8051019; site TATCAAACGGATA at NC_002516.2:3962378-3962390, CAT reporter gene assays, Copper-phenanthroline footprinting, EMSA, Site directed mutagenesis, Visual sequence inspection, PMID 8051019; site CAACCTGTTGAAA at NC_002516.2:3962536-3962548, CAT reporter gene assays, Copper-phenanthroline footprinting, EMSA, Site directed mutagenesis, Visual sequence inspection, PMID 8051019
